NAGK (Homo sapiens): relations recorded in Comparative Toxicogenomics Database
Pathway Commons computed the links between genes from records about chemicals. Many just mean that two genes share a chemical or a treatment in the cited papers.

NAGK has its expression controlled by NOG [PMID 27188386]; PPARA [PMID 19710929].
NAGK is affected by (-)-epigallocatechin 3-gallate [PMID 22079256]; 1-chloro-2,4-dinitrobenzene; 2,3,7,8-tetrachlorodibenzodioxine [PMID 20106945, 21632981, 33387578]; FR900359 [PMID 37730182]; Resveratrol [PMID 23557933]; Selenium [PMID 19244175]; Vitamin E [PMID 19244175]; all-trans-retinoic acid [PMID 33167477]; benzo[a]pyrene [PMID 20713471, 21632981, 22228805, 27901495]; bisphenol A [PMID 37567409]; cisplatin [PMID 27594783]; cobalt dichloride [PMID 19376846]; copper(II) sulfate [PMID 19549813]; coumarin [PMID 35688186]; cyclosporin A [PMID 20106945]; dorsomorphin [PMID 27188386]; ethyl methanesulfonate [PMID 23649840]; formaldehyde [PMID 23649840]; ivermectin [PMID 32959892]; leflunomide [PMID 28988120]; methyl methanesulfonate [PMID 23649840]; nickel atom [PMID 23195993]; ochratoxin A [PMID 22124623]; paracetamol [PMID 22230336]; phenylmercury acetate [PMID 26272509, 27188386].
NAGK is affected by pirinixic acid [PMID 19710929]; potassium chromate [PMID 22079256]; valproic acid [PMID 17963808, 23179753, 24383497, 25979313, 26272509, 27188386 and 1 more].